MNXR154735: Arginine:plastoquinone oxidoreductase (thylakoid)

Reaction: 5-guanidino-2-oxopentanoate [side 1] + Plastoquinol [side 2] + NH4(+) [side 1] = Plastoquinone [side 2] + L-arginine [side 1] + H2O [side 1]
Not balanced or not checked. Transport between compartments.
Compounds:
- 5-guanidino-2-oxopentanoate (MNXM1037; chebi:58489), C6H11N3O3, charge 0, SMILES NC(=[NH2+])NCCCC(=O)C(=O)[O-]
- Plastoquinol (MNXM145595; biggM:pqh2)
- NH4(+) (MNXM729302; chebi:28938), H4N, charge 1, SMILES [H][N+]([H])([H])[H]
- Plastoquinone (MNXM145596; biggM:pq)
- L-arginine (MNXM739527; chebi:32682), C6H15N4O2, charge 1, SMILES NC(=[NH2+])NCCC[C@H]([NH3+])C(=O)[O-]
- H2O (WATER; mnx:WATER), H2O, charge 0, SMILES [H]O[H]

The same reaction in each source database:
- BiGG ARGOXRum (Arginine:plastoquinone oxidoreductase (thylakoid)): Ammonium [cytosol] + 2-Oxoarginine [cytosol] + Plastoquinol [um] = L-Arginine [cytosol] + H2O H2O [cytosol] + Plastoquinone [um]
